Organism: Homo sapiens

Regulation collected from pathway and interaction resources:
1. AR (Androgen receptor) regulates transcription of [this gene product] [HTRIdb; PMID 20610535]
2. FOXP3 (Forkhead box protein P3) regulates transcription of [this gene product] [HTRIdb; PMID 20554955]

Intercellular roles and location: intracellular, transmembrane

Target: TENT4B
Identifier: Q8NDF8
Protein name: Terminal nucleotidyltransferase 4B